Possible Homo sapiens genes, matched automatically to the figure's text: MAVS, TRIM25, MDM2, KEAP1, MAF, IRF9, IRF7, IRF3, GPX4, TFEB

Caption: Biological functions of TRIM25 in SARS-CoV-2 infection and cancer cell survival. (A) SARS-CoV-2 proteins participate in viral immune evasion by interfering with antiviral signaling. SARS-CoV-2 viral RNA can activate TRIM25 and RIG-I for the subsequent aggregation of MAVS, which regulate IRF3/7 and IFN production. The IFNs produced bind to a type I IFN receptor to activate the JAK/STAT signaling pathway, leading to the production of ISGs. Both the SARS-CoV-2 nucleocapsid protein (NP) and ORF6 proteins influence the nuclear translocation of IRF3/7 and STAT. The NP recruits G3BP2 and TRIM25, while ORF6 mediates TRIM25 degradation, limiting TRIM25-mediated RIG-I ubiquitination. (B) TRIM25-mediated ubiquitination regulates multiple biological pathways. (Ba) TRIM25 can lead to the degradation of Keap1, resulting in the nuclear translocation of Nrf2 and the production of antioxidant proteins. (Bb) 14-3-3σ can be degraded by TRIM25-mediated ubiquitination, which contributes to the degradation of Mdm2 and p53. (Bc) The inhibitory effect of GPX4 on ferroptosis is negated by the participation of TRIM25 in the treatment of N6F11. (Bd) Neddylated TRIM25 can induce the nuclear translocation of TEFB, which is responsible for the transcription of autophagy-related genes. (This figure was created using BioRender. Liu, Q.X. https://BioRender.com/zi5oxce, accessed on 7 May 2025)
Paper: The Function of TRIM25 in Antiviral Defense and Viral Immune Evasion. Qianxun Liu, et al. Viruses. 2025 May;17(5). PMC12115990, F2
Pathway figure: Biological functions of TRIM25 in SARS-CoV-2 infection and cancer cell survival
